EC 1.1.1.95: phosphoglycerate dehydrogenase (BRENDA) (part 5 of 6)

Protein in Corynebacterium glutamicum: studied in [Peters-Wendisch 2002, Xu 2015b]; gene serA, ATCC 13032 [Peters-Wendisch 2005]; F2X354 [Xu 2015a]
Natural substrates and products in Corynebacterium glutamicum: 3-phospho-D-glycerate + NAD+ -> 3-phosphohydroxypyruvate + NADH (first step in biosynthesis of L-serine, pathway regulation, overview) [Peters-Wendisch 2005]; 3-phospho-D-glycerate + NAD+ -> 3-phosphonooxypyruvate + NADH + H+ [Xu 2015a, Xu 2015b]
Substrates and products in Corynebacterium glutamicum: 3-phospho-D-glycerate + NAD+ -> 3-phosphohydroxypyruvate + NADH [Peters-Wendisch 2005]; 2-oxoglutarate + NADH + H+ -> ? [Xu 2015a]
Cofactors in Corynebacterium glutamicum: NAD+ [Peters-Wendisch 2005, Xu 2015a, Xu 2015b]; NADH [Xu 2015a]
Metals and ions in Corynebacterium glutamicum: Mg2+ (required) [Peters-Wendisch 2005]
Inhibitors (-) in Corynebacterium glutamicum: L-Ser (mutant enzyme SerADELTA197, a C-terminally truncated mutant enzyme, shows inhibition) [Peters-Wendisch 2002]; EDTA [Peters-Wendisch 2005]; L-serine (feedback regulation of the wild-type enzyme) [Peters-Wendisch 2005]; L-serine [Xu 2015b]
Ki in Corynebacterium glutamicum: 0.038 mM for L-serine (in 50 mM MOPS buffer, pH 7.0, temperature not specified in the publication) [Xu 2015b]; 5.898 mM for L-serine (in 200 mM KPO4 buffer, pH 7.0, temperature not specified in the publication) [Xu 2015b]
KM in Corynebacterium glutamicum: 0.004 mM for 3-phospho-D-glycerate (in 50 mM MOPS buffer, pH 7.0, temperature not specified in the publication) [Xu 2015b]; 0.065 mM for 3-phospho-D-glycerate (in 200 mM KPO4 buffer, pH 7.0, temperature not specified in the publication) [Xu 2015b]
kcat in Corynebacterium glutamicum: 198 s-1 for 3-phospho-D-glycerate (in 50 mM MOPS buffer, pH 7.0, temperature not specified in the publication) [Xu 2015b]; 350 s-1 for 3-phospho-D-glycerate (in 200 mM KPO4 buffer, pH 7.0, temperature not specified in the publication) [Xu 2015b]
kcat/KM in Corynebacterium glutamicum: 5000 mM-1 s-1 for 3-phospho-D-glycerate (in 50 mM MOPS buffer, pH 7.0, temperature not specified in the publication) [Xu 2015b]; 5300 mM-1 s-1 for 3-phospho-D-glycerate (in 200 mM KPO4 buffer, pH 7.0, temperature not specified in the publication) [Xu 2015b]
Variants in Corynebacterium glutamicum: C-terminally truncated SerA-mutant 197 shows phosphoglycerate dehydrogenase activity of 1.3 U/mg protein, the activity is no longer sensitive to L-Ser. The mutant enzyme exists as a dimer [Peters-Wendisch 2002]; construction of an L-serine-insensitive mutant serADELAT197 [Peters-Wendisch 2005]
Subunits in Corynebacterium glutamicum: dimer (mutant enzyme SerADELTA197) [Peters-Wendisch 2002]; tetramer (wild-type enzyme) [Peters-Wendisch 2002]; x * 59000, SDS-PAGE [Xu 2015a]
Molecular weight in Corynebacterium glutamicum: 59000 Da (x * 59000, SDS-PAGE) [Xu 2015a]; 207300 Da (analytical ultracentrifugation) [Xu 2015b]
pH optimum in Corynebacterium glutamicum: 7.5 (assay at) [Peters-Wendisch 2005]
Cloning in Corynebacterium glutamicum: gene serA, overexpression in Escherichia coli strains DH5alphaMCR and GM2929, co-overexpression of serA with other enzymes of the L-serine biosynthesis pathway leads to increased L-serine production in Corynebacterium glutamicum mutant serADELAT197 [Peters-Wendisch 2005]; expressed in Escherichia coli BL21 cells [Xu 2015a]; expressed in Escherichia coli BL21(DE3) cells [Xu 2015b]
Purification in Corynebacterium glutamicum: Talon cobalt based immobilized metal affinity column chromatography [Xu 2015b]
Application in Corynebacterium glutamicum: biotechnology (metabolic engineering of Corynebacterium glutamicum for L-serine production by enzyme overexpression) [Peters-Wendisch 2005]; synthesis (metabolic engineering of Corynebacterium glutamicum for L-serine production by enzyme overexpression) [Peters-Wendisch 2005]
Names used in Corynebacterium glutamicum: PGDH [Peters-Wendisch 2002, Xu 2015a, Xu 2015b]; serA [Xu 2015a]; D-3-phosphoglycerate dehydrogenase [Xu 2015b]; type 1 D-3-phosphoglycerate dehydrogenase [Xu 2015b]

Protein in Pisum sativum: studied in [Slaughter 1975a, Slaughter 1973, Slaughter 1975b]
Natural substrates and products in Pisum sativum: 3-phosphoglycerate + NAD+ <=> 3-phosphohydroxypyruvate + NADH (first enzyme in metabolic sequence of synthesis of serine from 3-phosphoglycerate) [Slaughter 1975a]
Substrates and products in Pisum sativum: 3-phospho-D-glycerate + NAD+ <=> 3-phosphooxypyruvate + NADH + H+ [Slaughter 1975a]; 3-phosphoglycerate + NAD+ <=> 3-phosphohydroxypyruvate + NADH [Slaughter 1975a, Slaughter 1973, Slaughter 1975b]
Cofactors in Pisum sativum: NAD+ [Slaughter 1975a, Slaughter 1973, Slaughter 1975b]; NADH (A-stereospecific for NADH) [Slaughter 1975a]; NADP+ (ineffective) [Slaughter 1975a]; NADPH (25% of activity with NADH, can not replace NADH in standard assay concentration) [Slaughter 1975a]; 3-acetylpyridine-NAD+ [Slaughter 1973]; 3-acetylpyridine-NADH [Slaughter 1973]; deamino-NAD+ [Slaughter 1973]; NADH [Slaughter 1973, Slaughter 1975b]
Metals and ions in Pisum sativum: MgCl2 (no effect on enzyme activity, but hinders enzyme inhibition by ATP and ADP) [Slaughter 1973]
Activators (+) in Pisum sativum: L-methionine (maximum activation at 10 mM) [Slaughter 1975a]
Inhibitors (-) in Pisum sativum: L-serine [Slaughter 1975a, Slaughter 1973]; p-hydroxymercuribenzoate [Slaughter 1975a, Slaughter 1973]; ADP (free ADP is more effective than the magnesium complex) [Slaughter 1973]; ATP (free ATP is more effective than the magnesium complex) [Slaughter 1973]; GDP [Slaughter 1973]; GTP [Slaughter 1973]; pyridoxal 5'-phosphate [Slaughter 1975b]; pyridoxamine 5'-phosphate [Slaughter 1975b]
KM in Pisum sativum: 0.01 mM for NADH [Slaughter 1975a]; 0.05 mM for 3-phospho-D-glycerate [Slaughter 1975a]; 0.125 mM for NAD+ [Slaughter 1975a]; 0.00013 mM for 3-phosphohydroxypyruvate (25°C) [Slaughter 1973]; 0.00016 mM for 3-acetylpyridine-NADH (25°C) [Slaughter 1973]; 0.00025 mM for 3-acetylpyridine-NAD+ (25°C) [Slaughter 1973]; 0.0005 mM for NADH (25°C) [Slaughter 1973]; 0.0054 mM for 3-acetylpyridine-NAD+ (37°C) [Slaughter 1973]; 0.0078 mM for NAD+ [Slaughter 1973]
Specific activity in Pisum sativum: 11.8 µmol/min/mg [Slaughter 1975a]
Source tissue in Pisum sativum: seedling [Slaughter 1975a]; epicotyl (etiolated) [Slaughter 1973]
pH optimum in Pisum sativum: 5.5 (NADH oxidation) [Slaughter 1975a]; 9.5 (oxidation of D-3-phosphoglycerate) [Slaughter 1975a]
Storage in Pisum sativum: 2°C, 40% loss of activity, 7 days [Slaughter 1975a]; 5°C, 60% loss of activity, 24 h [Slaughter 1973]

Protein in Marchantia polymorpha: A0A2R6X868 [Akashi 2018]
Natural substrates and products in Marchantia polymorpha: 3-phospho-D-glycerate + NAD+ <=> 3-phosphooxypyruvate + NADH + H+ [Akashi 2018]; 3-phosphooxypyruvate + NADH + H+ <=> 3-phospho-D-glycerate + NAD+ [Akashi 2018]
Activators (+) in Marchantia polymorpha: L-alanine (activates) [Akashi 2018]; L-homocysteine [Akashi 2018]; L-homoserine [Akashi 2018]; L-methionine [Akashi 2018]; L-valine [Akashi 2018]
Inhibitors (-) in Marchantia polymorpha: L-serine (40% inhibition in a cooperative manner) [Akashi 2018]
KM in Marchantia polymorpha: 0.096 mM for NAD+ (pH 9.0, temperature not specified in the publication) [Akashi 2018]; 0.49 mM for 3-phospho-D-glycerate (pH 9.0, temperature not specified in the publication) [Akashi 2018]
kcat in Marchantia polymorpha: 25 s-1 for NAD+ (pH 9.0, temperature not specified in the publication) [Akashi 2018]; 25 s-1 for 3-phospho-D-glycerate (pH 9.0, temperature not specified in the publication) [Akashi 2018]
kcat/KM in Marchantia polymorpha: 51 mM-1 s-1 for 3-phospho-D-glycerate (pH 9.0, temperature not specified in the publication) [Akashi 2018]; 260 mM-1 s-1 for NAD+ (pH 9.0, temperature not specified in the publication) [Akashi 2018]
Specific activity in Marchantia polymorpha: 5.65 µmol/min/mg (pH 9.0, temperature not specified in the publication) [Akashi 2018]
Function in Marchantia polymorpha: metabolism (first committed enzyme of the phosphorylated pathway of L-serine biosynthesis. Regulated by negative feedback from L-serine in bacteria) [Akashi 2018]
Localisation in Marchantia polymorpha: chloroplast (the enzyme contains a putative transit peptide for chloroplast localization) [Akashi 2018]
Source tissue in Marchantia polymorpha: antheridiophore [Akashi 2018]; archegoniophore [Akashi 2018]; sporeling [Akashi 2018]; sporophyte [Akashi 2018]; thallus [Akashi 2018]
Subunits in Marchantia polymorpha: homotetramer (4 * 60000, SDS-PAGE) [Akashi 2018]
Molecular weight in Marchantia polymorpha: 60000 Da (SDS-PAGE) [Akashi 2018]
pH optimum in Marchantia polymorpha: 9 [Akashi 2018]
Stability in Marchantia polymorpha: activity of the recombinant enzyme (MtPGDH) is almost lost within 24 h after purification when it is stored in 20 mM phosphate buffer, but not in 100 mM phosphate buffer or in 20 mM phosphate buffer containing 100 mM sodium chloride or potassium chloride [Akashi 2018]; phosphate ions stabilize the enzyme [Akashi 2018]
Cloning in Marchantia polymorpha: expression in Escherichia coli BL21 [Akashi 2018]
Names used in Marchantia polymorpha: 3-phosphoglycerate dehydrogenase [Akashi 2018]; MARPO_0030s0029 [Akashi 2018]; PGDH [Akashi 2018]

Protein in Bacillus subtilis: studied in [Saski 1975, Xu 2015b]
Natural substrates and products in Bacillus subtilis: 3-phospho-D-glycerate + NAD+ -> 3-phosphonooxypyruvate + NADH + H+ [Xu 2015b]
Substrates and products in Bacillus subtilis: 3-phosphoglycerate + NAD+ <=> 3-phosphohydroxypyruvate + NADH [Saski 1975]
Cofactors in Bacillus subtilis: NAD+ [Saski 1975, Xu 2015b]; NADH [Saski 1975]
Inhibitors (-) in Bacillus subtilis: L-serine (dithiothreitol inhibits enzyme inhibition by serine) [Saski 1975]; p-chloromercuribenzoate [Saski 1975]; L-serine [Xu 2015b]
Ki in Bacillus subtilis: 0.138 mM for L-serine (in 50 mM MOPS buffer, pH 7.0, temperature not specified in the publication) [Xu 2015b]; 4.539 mM for L-serine (in 200 mM KPO4 buffer, pH 7.0, temperature not specified in the publication) [Xu 2015b]
KM in Bacillus subtilis: 0.0023 mM for NADH (25°C) [Saski 1975]; 0.005 mM for NADH (37°C) [Saski 1975]; 0.045 mM for 3-phosphohydroxypyruvate (25°C) [Saski 1975]; 0.07 mM for 3-phosphohydroxypyruvate (37°C) [Saski 1975]; 0.015 mM for 3-phospho-D-glycerate (in 50 mM MOPS buffer, pH 7.0, temperature not specified in the publication) [Xu 2015b]; 0.031 mM for 3-phospho-D-glycerate (in 200 mM KPO4 buffer, pH 7.0, temperature not specified in the publication) [Xu 2015b]
kcat in Bacillus subtilis: 464 s-1 for 3-phospho-D-glycerate (in 50 mM MOPS buffer, pH 7.0, temperature not specified in the publication) [Xu 2015b]; 567 s-1 for 3-phospho-D-glycerate (in 200 mM KPO4 buffer, pH 7.0, temperature not specified in the publication) [Xu 2015b]
kcat/KM in Bacillus subtilis: 18000 mM-1 s-1 for 3-phospho-D-glycerate (in 200 mM KPO4 buffer, pH 7.0, temperature not specified in the publication) [Xu 2015b]; 31000 mM-1 s-1 for 3-phospho-D-glycerate (in 50 mM MOPS buffer, pH 7.0, temperature not specified in the publication) [Xu 2015b]
Specific activity in Bacillus subtilis: 15.6 µmol/min/mg [Saski 1975]
Subunits in Bacillus subtilis: homotetramer (4 * 57200, calculated from amino acid sequence) [Xu 2015b]
Molecular weight in Bacillus subtilis: 166000 Da (gel filtration) [Saski 1975]; 57200 Da [Xu 2015b]; 207300 Da (analytical ultracentrifugation) [Xu 2015b]
Temperature optimum in Bacillus subtilis: 25 °C (assay at) [Saski 1975]
Cloning in Bacillus subtilis: expressed in Escherichia coli BL21(DE3) cells [Xu 2015b]
Purification in Bacillus subtilis: Talon cobalt based immobilized metal affinity column chromatography [Xu 2015b]
Names used in Bacillus subtilis: D-3-phosphoglycerate dehydrogenase [Xu 2015b]; PGDH [Xu 2015b]; type 1 D-3-phosphoglycerate dehydrogenase [Xu 2015b]

Protein in Glycine max: studied in [Boland 1983]
Natural substrates and products in Glycine max: 3-phosphoglycerate + NAD+ <=> 3-phosphohydroxypyruvate + NADH (first enzyme in metabolic sequence of synthesis of serine from 3-phosphoglycerate) [Boland 1983]
Substrates and products in Glycine max: 3-phospho-D-glycerate + NADP+ -> 3-phosphohydroxypyruvate + NADPH + H+ [Boland 1983]; 3-phosphoglycerate + NAD+ <=> 3-phosphohydroxypyruvate + NADH [Boland 1983]
Cofactors in Glycine max: NAD+ [Boland 1983]; NADH [Boland 1983]; NADPH [Boland 1983]
Metals and ions in Glycine max: Cl- (stimulates) [Boland 1983]; MgCl2 (stimulates) [Boland 1983]; SO42- (stimulates) [Boland 1983]
Activators (+) in Glycine max: HPO42- [Boland 1983]; SO42- [Boland 1983]
Inhibitors (-) in Glycine max: 3-phosphoglycerate (noncompetitive to phosphohydroxypyruvate) [Boland 1983]; L-serine (not) [Boland 1983]; NAD+ (product inhibition, competitive to NADH) [Boland 1983]
KM in Glycine max: 0.012 mM for NADH (pH 7.5) [Boland 1983]; 0.15 mM for NADPH (pH 7.5) [Boland 1983]; 0.15 mM for D-3-phosphoglycerate (pH 7.5) [Boland 1983]; 0.25 mM for NAD+ (pH 9.4) [Boland 1983]; 0.29 mM for D-3-phosphoglycerate (pH 9.4) [Boland 1983]
Specific activity in Glycine max: 21.3 µmol/min/mg [Boland 1983]
Source tissue in Glycine max: nodule [Boland 1983]
Molecular weight in Glycine max: 250000 Da (gel filtration) [Boland 1983]
pH optimum in Glycine max: 6.1 (NADH oxidation) [Boland 1983]; 9.4 (NAD+ reduction) [Boland 1983]
pH range in Glycine max: 5-7.8 (about 50% of activity maximum at pH 5 and 7.8, NADH oxidation) [Boland 1983]; 8.5-10.3 (about 50% of activity maximum at pH 8.5 and 10.3, NAD+ reduction) [Boland 1983]
Stability in Glycine max: dilution inactivates [Boland 1983]; dithiothreitol increases stability [Boland 1983]; inorganic ions, i.e. Cl-, SO42-, HPO42-, essential for stability [Boland 1983]

Protein in Beta vulgaris: A0A1Z4EAX3, A0A1Z4EAX4 (A0A1Z4EAX3: L. cv. NK-219mm-0; A0A1Z4EAX4: L. cv. NK-219mm-0) [Kito 2017]
Natural substrates and products in Beta vulgaris: 3-phospho-D-glycerate + NAD+ <=> 3-phosphooxypyruvate + NADH + H+ [Kito 2017]
Substrates and products in Beta vulgaris: 3-phosphooxypyruvate + NADH + H+ <=> 3-phospho-D-glycerate + NAD+ [Kito 2017]
Cofactors in Beta vulgaris: NAD+ [Kito 2017]; NADH [Kito 2017]
KM in Beta vulgaris: 0.09355 mM for 3-phosphooxypyruvate (30°C, pH 7.5) [Kito 2017]; 0.1164 mM for 3-phosphooxypyruvate (30°C, pH 7.5) [Kito 2017]; 1.38 mM for 3-phospho-D-glycerate (30°C, pH 9.0) [Kito 2017]; 2.92 mM for 3-phospho-D-glycerate (30°C, pH 9.0) [Kito 2017]
Function in Beta vulgaris: physiological function (the enzyme plays an important role during salt stress in sugar beet) [Kito 2017]
Expression in Beta vulgaris: down-regulated (mRNA transcriptional expression for BvPGDHb is significantly reduced under salt stress conditions) [Kito 2017]; up-regulated (mRNA transcriptional expression for BvPGDHa is significantly enhanced under salt stress conditions in both leaves and roots) [Kito 2017]
Source tissue in Beta vulgaris: leaf [Kito 2017]; petiole [Kito 2017]; root (activity is high in storage root. After salt stress, enzyme (PGDH) activity is increased in leaf, petiole, and root) [Kito 2017]
pH optimum in Beta vulgaris: 6.5 (substrates: 3-phosphooxypyruvate + NADH) [Kito 2017]; 9 (substrate: 3-phospho-D-glycerate + NAD+) [Kito 2017]; 10 (substrate: 3-phospho-D-glycerate + NAD+) [Kito 2017]
Cloning in Beta vulgaris: expressed in Escherichia coli [Kito 2017]
Names used in Beta vulgaris: 3-phosphoglycerate dehydrogenase [Kito 2017]; BvSHMTa [Kito 2017]; BvSHMTb [Kito 2017]

Protein in Gallus gallus: studied in [Willis 1964, Anderson 1980, Grant 1978a, Grant 1978b]
Natural substrates and products in Gallus gallus: 3-phosphoglycerate + NAD+ -> 3-phosphohydroxypyruvate + NADH (first enzyme in metabolic sequence of synthesis of serine from 3-phosphoglycerate) [Grant 1978a]
Substrates and products in Gallus gallus: 3-phosphoglycerate + NAD+ <=> 3-phosphohydroxypyruvate + NADH [Willis 1964, Anderson 1980, Grant 1978a, Grant 1978b]
Cofactors in Gallus gallus: NAD+ [Willis 1964, Anderson 1980, Grant 1978a, Grant 1978b]; NADH [Willis 1964, Anderson 1980, Grant 1978a, Grant 1978b]; NADP+ (ineffective) [Willis 1964]
Metals and ions in Gallus gallus: Cl- (stimulates) [Willis 1964]
Inhibitors (-) in Gallus gallus: N-Butylmaleimide [Anderson 1980]; N-ethylmaleimide (D-3-phosphoglycerate and AMP protect against inhibition) [Anderson 1980]; N-Heptylmaleimide [Anderson 1980]; N-Pentylmaleimide [Anderson 1980]; N-Phenylmaleimide [Anderson 1980]
Specific activity in Gallus gallus: 71 µmol/min/mg [Grant 1978a]
Source tissue in Gallus gallus: liver [Willis 1964, Anderson 1980, Grant 1978a, Grant 1978b]; overview about distribution in animal tissues [Willis 1964]
Subunits in Gallus gallus: tetramer (4 * 40000-43000, SDS-PAGE, sedimentation equilibrium studies in guanidine hydrochloride) [Grant 1978b]
Molecular weight in Gallus gallus: 165000 Da (sedimentation equilibrium analysis) [Grant 1978b]
pH optimum in Gallus gallus: 9.5 (oxidation of D-3-phosphoglycerate) [Willis 1964]
Temperature optimum in Gallus gallus: 25 °C (assay at) [Willis 1964]
Oxidation stability in Gallus gallus: purified protein is extremly susceptible to oxidation at alkaline pH [Grant 1978b]
Purification in Gallus gallus: partial [Willis 1964]

Protein in Aphanothece halophytica: studied in [Waditee 2007]
Substrates and products in Aphanothece halophytica: 3-phospho-D-glycerate + NAD+ <=> 3-phosphohydroxypyruvate + NADH + H+ [Waditee 2007]
Activators (+) in Aphanothece halophytica: CaCl2 [Waditee 2007]; KCl [Waditee 2007]; MgCl2 [Waditee 2007]; NaCl (PGDH activity increase about 1.5-2.3fold upon the increase of salinity from 0.5 to 2.5 M NaCl) [Waditee 2007]
KM in Aphanothece halophytica: 0.15 mM for 3-phosphohydroxypyruvate [Waditee 2007]; 0.9 mM for 3-phospho-D-glycerate [Waditee 2007]
Variants in Aphanothece halophytica: expression of the Aphanothece PGDH gene in Escherichia coli causes an increase in levels of betaine as well as glycine and serine. Expression of the Aphanothece PGDH gene in Arabidopsis thaliana, in which the betaine synthetic pathway is introduced via glycine methylation, further increases betaine levels and improves the stress tolerance [Waditee 2007]
Subunits in Aphanothece halophytica: tetramer (gel filtration) [Waditee 2007]
Molecular weight in Aphanothece halophytica: 56410 Da (deduced from cDNA) [Waditee 2007]; 57000 Da (SDS-PAGE) [Waditee 2007]
pH range in Aphanothece halophytica: 7.5 (3-phosphohydroxypyruvate reduction) [Waditee 2007]; 9 (3-phospho-D-glycerate oxidation) [Waditee 2007]
Temperature optimum in Aphanothece halophytica: 30 °C (assay at) [Waditee 2007]
Thermal stability in Aphanothece halophytica: activity remains stable after incubation at 40°C for 7 min, but decreases to 50% when the enzyme is incubated at 50°C for 7 min [Waditee 2007]
Cloning in Aphanothece halophytica: expressed in Escherichia coli and Arabidopsis thaliana [Waditee 2007]
Purification in Aphanothece halophytica: using ammonium sulphate fractionation and ion exchange chromatography [Waditee 2007]
Application in Aphanothece halophytica: molecular biology (results demonstrate that PGDH enhances the levels of betaine by providing the precursor serine for both choline oxidation and glycine methylation pathways) [Waditee 2007]
Names used in Aphanothece halophytica: 3-phosphoglycerate dehydrogenase [Waditee 2007]; ApPGDH [Waditee 2007]

Protein in Sus scrofa: studied in [Willis 1964, Feld 1975]
Substrates and products in Sus scrofa: 3-phosphoglycerate + NAD+ <=> 3-phosphohydroxypyruvate + NADH [Willis 1964, Feld 1975]
Cofactors in Sus scrofa: NAD+ [Willis 1964, Feld 1975]; NADH [Willis 1964, Feld 1975]; NADP+ (ineffective) [Willis 1964, Feld 1975]; 3-acetylpyridine-NAD+ (125%) [Feld 1975]; deamino-NAD+ (220%) [Feld 1975]; thio-NAD+ (17.5%) [Feld 1975]
Source tissue in Sus scrofa: brain [Willis 1964, Feld 1975]; kidney [Willis 1964, Feld 1975]; liver [Willis 1964, Feld 1975]; overview about distribution in animal tissues [Willis 1964]; adipocyte [Feld 1975]; adrenal gland [Feld 1975]; ovary [Feld 1975]; prostate gland [Feld 1975]; spinal cord [Feld 1975]; testis [Feld 1975]
Temperature optimum in Sus scrofa: 25 °C (assay at) [Willis 1964]
Storage in Sus scrofa: -15°C, stable for several weeks [Feld 1975]

Protein in Streptomyces coelicolor: serA (Q9Z564) [Xu 2015b]
Natural substrates and products in Streptomyces coelicolor: 3-phospho-D-glycerate + NAD+ -> 3-phosphonooxypyruvate + NADH + H+ [Xu 2015b]
Cofactors in Streptomyces coelicolor: NAD+ [Xu 2015b]
Inhibitors (-) in Streptomyces coelicolor: L-serine [Xu 2015b]
Ki in Streptomyces coelicolor: 0.115 mM for L-serine (in 50 mM MOPS buffer, pH 7.0, temperature not specified in the publication) [Xu 2015b]; 0.581 mM for L-serine (in 200 mM KPO4 buffer, pH 7.0, temperature not specified in the publication) [Xu 2015b]
KM in Streptomyces coelicolor: 0.014 mM for 3-phospho-D-glycerate (in 50 mM MOPS buffer, pH 7.0, temperature not specified in the publication) [Xu 2015b]; 0.162 mM for 3-phospho-D-glycerate (in 200 mM KPO4 buffer, pH 7.0, temperature not specified in the publication) [Xu 2015b]
kcat in Streptomyces coelicolor: 194 s-1 for 3-phospho-D-glycerate (in 50 mM MOPS buffer, pH 7.0, temperature not specified in the publication) [Xu 2015b]; 576 s-1 for 3-phospho-D-glycerate (in 200 mM KPO4 buffer, pH 7.0, temperature not specified in the publication) [Xu 2015b]
kcat/KM in Streptomyces coelicolor: 1400 mM-1 s-1 for 3-phospho-D-glycerate (in 50 mM MOPS buffer, pH 7.0, temperature not specified in the publication) [Xu 2015b]; 3600 mM-1 s-1 for 3-phospho-D-glycerate (in 200 mM KPO4 buffer, pH 7.0, temperature not specified in the publication) [Xu 2015b]
Subunits in Streptomyces coelicolor: homotetramer (4 * 55000, calculated from amino acid sequence) [Xu 2015b]
Molecular weight in Streptomyces coelicolor: 55000 Da [Xu 2015b]; 207300 Da (analytical ultracentrifugation) [Xu 2015b]
Cloning in Streptomyces coelicolor: expressed in Escherichia coli BL21(DE3) cells [Xu 2015b]
Purification in Streptomyces coelicolor: Talon cobalt based immobilized metal affinity column chromatography [Xu 2015b]
Names used in Streptomyces coelicolor: D-3-phosphoglycerate dehydrogenase [Xu 2015b]; PGDH [Xu 2015b]; type 1 D-3-phosphoglycerate dehydrogenase [Xu 2015b]

Protein in Rattus norvegicus: studied in [Uhr 1971, Willis 1964]; Phgdh (O08651) [Grant 2018]
Natural substrates and products in Rattus norvegicus: 3-phospho-D-glycerate + NAD+ -> 3-phosphooxypyruvate + NADH + H+ (enzyme in the L-serine biosynthetic pathway) [Grant 2018]
Substrates and products in Rattus norvegicus: 3-phosphoglycerate + NAD+ <=> 3-phosphohydroxypyruvate + NADH [Uhr 1971, Willis 1964]; 3-phospho-D-glycerate + NAD+ <=> 3-phosphooxypyruvate + NADH + H+ [Grant 2018]; 3-phosphooxypyruvate + NADH + H+ <=> 3-phospho-D-glycerate + NAD+ [Grant 2018]
Cofactors in Rattus norvegicus: NAD+ [Uhr 1971, Willis 1964, Grant 2018]; NADH [Uhr 1971, Willis 1964, Grant 2018]
Inhibitors (-) in Rattus norvegicus: glycine (slightly) [Uhr 1971]; L-serine (non-linear and competitive) [Uhr 1971]
KM in Rattus norvegicus: 0.015 mM for 3-phosphooxypyruvate (pH 7.0, temperature not specified in the publication) [Grant 2018]; 0.025 mM for NADH (pH 7.0, temperature not specified in the publication) [Grant 2018]; 0.027 mM for NAD+ (pH 7.0, temperature not specified in the publication) [Grant 2018]
Function in Rattus norvegicus: metabolism (enzyme in the L-serine biosynthetic pathway) [Grant 2018]
Source tissue in Rattus norvegicus: brain [Uhr 1971, Willis 1964]; liver [Willis 1964]
Names used in Rattus norvegicus: D-3-phosphoglycerate dehydrogenase [Grant 2018]; PGDH [Grant 2018]

Protein in Triticum aestivum: studied in [Rosenblum 1975]
Substrates and products in Triticum aestivum: 3-phospho-D-glycerate + NAD+ <=> 3-phosphooxypyruvate + NADH + H+ [Rosenblum 1975]; 3-phosphoglycerate + NAD+ <=> 3-phosphohydroxypyruvate + NADH [Rosenblum 1975]
Cofactors in Triticum aestivum: 3-acetylpyridine-NAD+ (199% of the activity with NAD+) [Rosenblum 1975]; deamino-NAD+ (81% of the activity with NAD+) [Rosenblum 1975]; NAD+ [Rosenblum 1975]; NADH [Rosenblum 1975]; NADP+ (ineffective) [Rosenblum 1975]; thio-NAD+ (66% of the activity with NAD+) [Rosenblum 1975]
Inhibitors (-) in Triticum aestivum: sulfhydryl reagents [Rosenblum 1975]
KM in Triticum aestivum: 0.5 mM for NAD+ [Rosenblum 1975]; 1.35 mM for 3-phospho-D-glycerate [Rosenblum 1975]; 12 mM for NADH [Rosenblum 1975]; 40.2 mM for 3-phosphohydroxypyruvate [Rosenblum 1975]
Source tissue in Triticum aestivum: germ [Rosenblum 1975]
Temperature optimum in Triticum aestivum: 25 °C (assay at) [Rosenblum 1975]
Stability in Triticum aestivum: dilution inactivates [Rosenblum 1975]; dithiothreitol increases stability [Rosenblum 1975]

Protein in Mycobacterium marinum: studied in [Xu 2015b]
Natural substrates and products in Mycobacterium marinum: 3-phospho-D-glycerate + NAD+ -> 3-phosphonooxypyruvate + NADH + H+ [Xu 2015b]
Cofactors in Mycobacterium marinum: NAD+ [Xu 2015b]
Inhibitors (-) in Mycobacterium marinum: L-serine [Xu 2015b]
Ki in Mycobacterium marinum: 0.066 mM for L-serine (in 50 mM MOPS buffer, pH 7.0, temperature not specified in the publication) [Xu 2015b]; 1.065 mM for L-serine (in 200 mM KPO4 buffer, pH 7.0, temperature not specified in the publication) [Xu 2015b]
KM in Mycobacterium marinum: 0.008 mM for 3-phospho-D-glycerate (in 50 mM MOPS buffer, pH 7.0, temperature not specified in the publication) [Xu 2015b]; 0.041 mM for 3-phospho-D-glycerate (in 200 mM KPO4 buffer, pH 7.0, temperature not specified in the publication) [Xu 2015b]
kcat in Mycobacterium marinum: 341 s-1 for 3-phospho-D-glycerate (in 200 mM KPO4 buffer, pH 7.0, temperature not specified in the publication) [Xu 2015b]; 608 s-1 for 3-phospho-D-glycerate (in 50 mM MOPS buffer, pH 7.0, temperature not specified in the publication) [Xu 2015b]
kcat/KM in Mycobacterium marinum: 7600 mM-1 s-1 for 3-phospho-D-glycerate (in 50 mM MOPS buffer, pH 7.0, temperature not specified in the publication) [Xu 2015b]; 8300 mM-1 s-1 for 3-phospho-D-glycerate (in 200 mM KPO4 buffer, pH 7.0, temperature not specified in the publication) [Xu 2015b]
Molecular weight in Mycobacterium marinum: 207300 Da (analytical ultracentrifugation) [Xu 2015b]
Cloning in Mycobacterium marinum: expressed in Escherichia coli BL21(DE3) cells [Xu 2015b]
Purification in Mycobacterium marinum: Talon cobalt based immobilized metal affinity column chromatography [Xu 2015b]
Names used in Mycobacterium marinum: D-3-phosphoglycerate dehydrogenase [Xu 2015b]; PGDH [Xu 2015b]; type 1 D-3-phosphoglycerate dehydrogenase [Xu 2015b]

Protein in Mycolicibacterium smegmatis: studied in [Xu 2015b]
Natural substrates and products in Mycolicibacterium smegmatis: 3-phospho-D-glycerate + NAD+ -> 3-phosphonooxypyruvate + NADH + H+ [Xu 2015b]
Cofactors in Mycolicibacterium smegmatis: NAD+ [Xu 2015b]
Inhibitors (-) in Mycolicibacterium smegmatis: L-serine [Xu 2015b]
Ki in Mycolicibacterium smegmatis: 0.016 mM for L-serine (in 50 mM MOPS buffer, pH 7.0, temperature not specified in the publication) [Xu 2015b]; 0.255 mM for L-serine (in 200 mM KPO4 buffer, pH 7.0, temperature not specified in the publication) [Xu 2015b]
KM in Mycolicibacterium smegmatis: 0.049 mM for 3-phospho-D-glycerate (in 50 mM MOPS buffer, pH 7.0, temperature not specified in the publication) [Xu 2015b]; 0.292 mM for 3-phospho-D-glycerate (in 200 mM KPO4 buffer, pH 7.0, temperature not specified in the publication) [Xu 2015b]
kcat in Mycolicibacterium smegmatis: 1575 s-1 for 3-phospho-D-glycerate (in 50 mM MOPS buffer, pH 7.0, temperature not specified in the publication) [Xu 2015b]; 3850 s-1 for 3-phospho-D-glycerate (in 200 mM KPO4 buffer, pH 7.0, temperature not specified in the publication) [Xu 2015b]
kcat/KM in Mycolicibacterium smegmatis: 3200 mM-1 s-1 for 3-phospho-D-glycerate (in 50 mM MOPS buffer, pH 7.0, temperature not specified in the publication) [Xu 2015b]; 13200 mM-1 s-1 for 3-phospho-D-glycerate (in 200 mM KPO4 buffer, pH 7.0, temperature not specified in the publication) [Xu 2015b]
Molecular weight in Mycolicibacterium smegmatis: 207300 Da (analytical ultracentrifugation) [Xu 2015b]
Cloning in Mycolicibacterium smegmatis: expressed in Escherichia coli BL21(DE3) cells [Xu 2015b]
Purification in Mycolicibacterium smegmatis: Talon cobalt based immobilized metal affinity column chromatography [Xu 2015b]
Names used in Mycolicibacterium smegmatis: D-3-phosphoglycerate dehydrogenase [Xu 2015b]; PGDH [Xu 2015b]; type 1 D-3-phosphoglycerate dehydrogenase [Xu 2015b]

References:
[Uhr 1971] Uhr, M.L.; Sneddon, M.K. Glycine and serine inhibition of D-glycerate dehydrogenase and 3-phosphoglycerate dehydrogenase of rat brain (1971), FEBS Lett., 17, 137-140.
[Willis 1964] Willis, J.E.; Sallach, H.J. The occurence of D-3-phosphoglycerate dehydrogenase in animal tissues (1964), Biochim. Biophys. Acta, 81, 39-54.
[Slaughter 1975a] Slaughter, J.C.; Davies, D.D. 3-Phosphoglycerate dehydrogenase from seedlings of Pisum sativum (1975), Methods Enzymol., 41, 278-281.
[Feld 1975] Feld, R.D.; Sallach, H.J. D-3-Phosphoglycerate dehydrogenase from hog spinal cord-1 (1975), Methods Enzymol., 41, 282-285.
[Rosenblum 1975] Rosenblum, I.Y.; Sallach, H.J. D-3-Phosphoglycerate dehydrogenase from wheat germ-1 (1975), Methods Enzymol., 41, 285-289.
[Slaughter 1973] Slaughter, J.C. Inhibition of 3-phosphoglycerate dehydrogenase from Pisum sativum by purine nucleotides (1973), Biochem. J., 135, 563-565.
[Saski 1975] Saski, R.; Pizer, L.I. Regulatory properties of purified 3-phosphoglycerate dehydrogenase from Bacillus subtilis (1975), Eur. J. Biochem., 51, 415-427.
[Boland 1983] Boland, M.J.; Schubert, K.R. Phosphoglycerate dehydrogenase from soybean nodules (1983), Plant Physiol., 71, 658-661.
[Anderson 1980] Anderson, B.M.; Dubler, R.E. Inactivation of chicken liver D-3 phosphoglycerate dehydrogenase by N-alkylmaleimides (1980), Arch. Biochem. Biophys., 200, 583-589.
[Slaughter 1975b] Slaughter, J.C. The amino acid sequence of yeast phosphoglycerate mutase (1975), Biochem. Soc. Trans., 3, 1058-1061.
[Grant 1978a] Grant, G.A.; Keefer, L.M.; Bradshaw, R.A. D-3-Phosphoglycerate dehydrogenase from chicken liver. I. Purification (1978), J. Biol. Chem., 253, 2724-2726.
[Grant 1978b] Grant, G.A.; Bradshaw, R.A. D-3-phosphoglycerate dehydrogenase from chicken liver. II. Chemical and physical properties (1978), J. Biol. Chem., 253, 2727-2731.
[Peters-Wendisch 2002] Peters-Wendisch, P.; Netzer, R.; Eggeling, L.; Sahm, H. 3-Phosphoglycerate dehydrogenase from Corynebacterium glutamicum: the C-terminal domain is not essential for activity but is required for inhibition by L-serine (2002), Appl. Microbiol. Biotechnol., 60, 437-441.
[Peters-Wendisch 2005] Peters-Wendisch, P.; Stolz, M.; Etterich, H.; Kennerknecht, N.; Sahm, H.; Eggeling, L. Metabolic engineering of Corynebacterium glutamicum for L-serine production (2005), Appl. Environ. Microbiol., 71, 7139-7144.
[Waditee 2007] Waditee, R.; Bhuiyan, N.H.; Hirata, E.; Hibino, T.; Tanaka, Y.; Shikata, M.; Takabe, T. Metabolic engineering for betaine accumulation in microbes and plants (2007), J. Biol. Chem., 282, 34185-34193.
[Xu 2015a] Xu, G.; Jin, X.; Guo, W.; Dou, W.; Zhang, X.; Xu, Z. Characterization, modification, and overexpression of 3-phosphoglycerate dehydrogenase in Corynebacterium glutamicum for enhancing L-serine production (2015), Ann. Microbiol., 65, 929-935.
[Xu 2015b] Xu, X.L.; Chen, S.; Salinas, N.D.; Tolia, N.H.; Grant, G.A. Comparison of type 1 D-3-phosphoglycerate dehydrogenases reveals unique regulation in pathogenic Mycobacteria (2015), Arch. Biochem. Biophys., 570, 32-39.
[Grant 2018] Grant, G.A. D-3-Phosphoglycerate dehydrogenase (2018), Front. Mol. Biosci., 5, 110 .
[Akashi 2018] Akashi, H.; Okamura, E.; Nishihama, R.; Kohchi, T.; Hirai, M.Y. Identification and biochemical characterization of the serine biosynthetic enzyme 3-phosphoglycerate dehydrogenase in Marchantia polymorpha (2018), Front. Plant Sci., 9, 956 .
[Kito 2017] Kito, K.; Tsutsumi, K.; Rai, V.; Theerawitaya, C.; Cha-Um, S.; Yamada-Kato, N.; Sakakibara, S.; Tanaka, Y.; Takabe, T. Isolation and functional characterization of 3-phosphoglycerate dehydrogenase involved in salt responses in sugar beet (2017), Protoplasma, 254, 2305-2313 .